A KEGG ortholog group

[Functional classification]
KEGG Orthology (KO) > Brite Hierarchies > Protein families: genetic information processing > Ubiquitin system
Enzymes > 2. Transferases > 2.3  Acyltransferases > 2.3.2  Aminoacyltransferases > 2.3.2.27  RING-type E3 ubiquitin transferase
Ubiquitin system > Ubiquitin ligases (E3) > Single Ring-finger type E3 > TRIM/RBCC proteins

This ortholog is tripartite motif-containing protein 27.
KEGG ortholog K12009
Symbol: TRIM27, RFP
EC: 2.3.2.27

[Genes in model organisms]
Homo sapiens (human): TRIM27
Mus musculus (house mouse): Trim27
Rattus norvegicus (rat): Trim27

[References]
Cai X et al. Tripartite motif containing protein 27 negatively regulates CD4 T cells by ubiquitinating and inhibiting the class II PI3K-C2beta. Proc Natl Acad Sci U S A 108:20072-7 (2011) doi:10.1073/pnas.1111233109
